Organism: Homo sapiens
Source: CollecTRI2
Regulator class: other regulator or complex
Content: signed links from curated resources and from text mining of abstracts (ExTRI2); counts in brackets are statements of an increase or a decrease

Activated targets (3):
- CXCL8 (C-X-C motif chemokine ligand 8): GOA
- CCN2 (cellular communication network factor 2): GOA; PMID 22556343
- SERBP1 (SERPINE1 mRNA binding protein 1): GOA; PMID 22556343

Regulator: F3 (coagulation factor III, tissue factor)
